ST3GAL3 (ST3 beta-galactoside alpha-2,3-sialyltransferase 3)
Signalling relations curated in SPIKE. Organism: Homo sapiens.

- Interacts with: SCAMP2 (IP) [PMID 16169070]; TTR (IP) [PMID 16169070]; ACTG1 (IP) [PMID 16169070]; RPL8 (IP) [PMID 16169070]; ACTB (Y2H) [PMID 17145710]; ZBTB5 (IP) [PMID 16169070]